Organism: Thermoplasma volcanium (strain ATCC 51530 / DSM 4299 / JCM 9571 / NBRC 15438 / GSS1)

Sub-pathway: (S)-dihydroorotate from bicarbonate
Step 1 of 3: Carbamoyl phosphate synthase small chain, gene carA (TV0816), UniProt Q97AJ4, EC 6.3.5.5
  hydrogencarbonate + L-glutamine + 2 ATP + H2O = carbamoyl phosphate + L-glutamate + 2 ADP + phosphate + 2 H(+) [RHEA:18633]
  L-glutamine + H2O = L-glutamate + NH4(+) [RHEA:15889]
  Function: Small subunit of the glutamine-dependent carbamoyl phosphate synthetase (CPSase). CPSase catalyzes the formation of carbamoyl phosphate from the ammonia moiety of glutamine, carbonate, and phosphate donated by ATP, constituting the first step of 2 biosynthetic pathways, one leading to arginine and/or urea and the other to pyrimidine nucleotides. The small subunit (glutamine amidotransferase) binds and cleaves glutamine to supply the large subunit with the substrate ammonia.
  Evidence for the pathway: by sequence model
Step 1 of 3: Carbamoyl phosphate synthase large chain, gene carB (TV0817), UniProt Q97AJ3, EC 6.3.4.16, 6.3.5.5
  hydrogencarbonate + L-glutamine + 2 ATP + H2O = carbamoyl phosphate + L-glutamate + 2 ADP + phosphate + 2 H(+) [RHEA:18633]
  hydrogencarbonate + NH4(+) + 2 ATP = carbamoyl phosphate + 2 ADP + phosphate + 2 H(+) [RHEA:18029]
  Cofactors: Mg(2+), Mn(2+)
  Evidence for the pathway: by sequence model
Step 2 of 3: Aspartate carbamoyltransferase catalytic subunit, gene pyrB (TV0630), UniProt Q97B29, EC 2.1.3.2
  carbamoyl phosphate + L-aspartate = N-carbamoyl-L-aspartate + phosphate + H(+) [RHEA:20013]
  Function: Catalyzes the condensation of carbamoyl phosphate and aspartate to form carbamoyl aspartate and inorganic phosphate, the committed step in the de novo pyrimidine nucleotide biosynthesis pathway.
  Evidence for the pathway: by sequence model
Step 3 of 3: Dihydroorotase, gene pyrC (TV0270), UniProt Q97C35, EC 3.5.2.3
  (S)-dihydroorotate + H2O = N-carbamoyl-L-aspartate + H(+) [RHEA:24296]
  Cofactors: Zn(2+)
  Function: Catalyzes the reversible cyclization of carbamoyl aspartate to dihydroorotate.
  Evidence for the pathway: by sequence model

Sub-pathway: orotate from (S)-dihydroorotate (NAD(+) route)
Step 1 of 1: Dihydroorotate dehydrogenase B (NAD(+)), catalytic subunit, gene pyrD (TV1195), UniProt Q979G6, EC 1.3.1.14
  (S)-dihydroorotate + NAD(+) = orotate + NADH + H(+) [RHEA:13513]
  Cofactors: FMN
  Location: Cytoplasm
  Function: Catalyzes the conversion of dihydroorotate to orotate with NAD(+) as electron acceptor.
Step 1 of 1: Probable dihydroorotate dehydrogenase B (NAD(+)), electron transfer subunit, gene pyrK (TV1196), UniProt Q979G5
  Cofactors: [2Fe-2S] cluster, FAD
  Function: Responsible for channeling the electrons from the oxidation of dihydroorotate from the FMN redox center in the PyrD type B subunit to the ultimate electron acceptor NAD(+).
  Evidence for the pathway: by sequence model

Sub-pathway: UMP from orotate
Step 1 of 2: Orotate phosphoribosyltransferase, gene pyrE (TV0012), UniProt Q97CT9, EC 2.4.2.10
  orotidine 5'-phosphate + diphosphate = orotate + 5-phospho-alpha-D-ribose 1-diphosphate [RHEA:10380]
  Cofactors: Mg(2+)
  Evidence for the pathway: by sequence model
Step 2 of 2: Orotidine 5'-phosphate decarboxylase, gene pyrF (TV0028), UniProt Q97CS3, EC 4.1.1.23
  orotidine 5'-phosphate + H(+) = UMP + CO2 [RHEA:11596]
  Function: Catalyzes the decarboxylation of orotidine 5'-monophosphate (OMP) to uridine 5'-monophosphate (UMP).
  Evidence for the pathway: by sequence model

Pathway: UMP biosynthesis via de novo pathway (pyrimidine metabolism) in Thermoplasma volcanium (strain ATCC 51530 / DSM 4299 / JCM 9571 / NBRC 15438 / GSS1).
